Target: NARS2
Organism: Homo sapiens
Identifier: Q96I59
Protein name: Asparaginyl-tRNA synthetase

Regulation collected from pathway and interaction resources:
- MYC (Myc proto-oncogene protein) activates NARS2 [SPIKE; PMID 17093053]
- AR (Androgen receptor) regulates transcription of NARS2 [HTRIdb; PMID 20610535]
- ATF4 (Cyclic AMP-dependent transcription factor ATF-4) induces transcription of NARS2 [SIGNOR; PMID 33384352]
- FOXP3 (Forkhead box protein P3) regulates transcription of NARS2 [HTRIdb; PMID 20554955]

Intercellular roles and location: intracellular